Alteration of Skin Wound Healing in Keratinocyte-Specific Mediator Complex Subunit 1 Null Mice
Alteration of Skin Wound Healing in Keratinocyte-Specific Mediator Complex Subunit 1 Null Mice. Fumihito Noguchi, et al. PLoS One. 2014;9(8):e102271. PMC4133190, F6

In Med1epi−/− keratinocytes, the expression of follistatin is decreased. Consequently, activin, which is not sequestered by follistatin, is increased and activates the MAPK signaling pathway in keratinocytes in endocrine and/or paracrine manners. As a result, the proliferation and migration of Med1epi−/− keratinocytes are enhanced, contributing to rapid cutaneous wound healing process. However, as the number of hair follicle bulge stem cells decreases in old Med1epi−/− mice, the promoting effect of follistatin down-regulation on epidermal regeneration is overcome, resulting in impaired cutaneous wound healing.

Candidate Homo sapiens genes, from OCR of the figure and alias matching: MAPK10, MAPK14, MAPK1, MAPK11, MAPK3, MAPK8, INHBB, MAPK9, INHBA, MAPK13, MAPK12
